unm_ty22e (ZFIN:ZDB-GENE-070117-208)
GO-CAM causal activity model. Organism: Danio rerio.

Annotated activities:
- ZDB-GENE-070117-208 acts causally upstream of or within cartilage development [PMID 9007254]